L-cysteinyl-[peptidyl-carrier protein] (cpd42980) in ModelSEED biochemistry

Formed in:
- cysteine-AMP + holo-[peptidyl-carrier protein] <=> AMP + H+ + L-cysteinyl-[peptidyl-carrier protein] (rxn55103)
- ATP + L-Cysteine + holo-[peptidyl-carrier protein] <=> PPi + AMP + L-cysteinyl-[peptidyl-carrier protein] (rxn55104)